Curated chemical-gene interactions, Comparative Toxicogenomics Database
Organism: Bos taurus

Interactions in context:
- ALPI protein results in increased hydrolysis of the compound (PMID 17705259)

Compound: 4-methylumbelliferyl phosphate (MeSH C005359)
